EC 3.5.4.1: cytosine deaminase

Other names: Cytosine aminohydrolase
Class: Hydrolases (EC 3.-.-.-) > Acting on carbon-nitrogen bonds, other than peptide bonds (EC 3.5.-.-) > In cyclic amidines (EC 3.5.4.-)
Reaction catalysed:
- cytosine + H2O + H(+) = uracil + NH4(+)
Rhea reactions: cytosine + H2O + H(+) = uracil + NH4(+) (RHEA:20605)
Comments:
- Also acts on 5-methylcytosine.
Cofactors recorded on its proteins: Zn(2+) (4), Fe(2+) (1), Mn(2+) (1)
Pathways recorded on its proteins:
- Pyrimidine metabolism; UMP biosynthesis via salvage pathway; uracil from cytosine (3)

Swiss-Prot proteins (4 in 4 organisms):
- Candida albicans (strain SC5314 / ATCC MYA-2876) (Yeast): FCA1 (P78594)
- Escherichia coli (strain K12): codA (P25524)
- Saccharomyces cerevisiae (strain ATCC 204508 / S288c) (Baker's yeast): FCY1 (Q12178)
- Schizosaccharomyces pombe (strain 972 / ATCC 24843) (Fission yeast): SPCC965.14c (O59834)
